Curated chemical-gene interactions, Comparative Toxicogenomics Database
Organism: Homo sapiens

The compound results in increased expression of mRNA:
- ATR, BAX, BLM, BRIP1, CHEK1, CHEK2, ERCC1, FANCA, FEN1, GADD45A, MBD4, MLH1, MSH3, PPP1R15A, RAD1, RBBP8, REV1, TOPBP1, TP73, XPA (PMID 28893156)

The compound results in decreased expression of protein:
- ESR1 (PMID 31957441)

The compound results in decreased expression of mRNA:
- LIG1 (PMID 28893156)

Interactions in context:
- HNMT gene SNP affects the susceptibility to [6-hydroxy-5-((p- sulfophenyl)azo)-2-naphthalenesulfonic acid disodium salt co-treated with azo rubin S co-treated with the compound co-treated with Allura Red AC Dye co-treated with Sodium Benzoate] (PMID 20551163)
- SLC6A3 gene SNP affects the susceptibility to [6-hydroxy-5-((p- sulfophenyl)azo)-2-naphthalenesulfonic acid disodium salt co-treated with azo rubin S co-treated with the compound co-treated with Allura Red AC Dye co-treated with Sodium Benzoate] (PMID 20551163)

Effects on cell and tissue processes:
- [HNMT gene SNP affects the susceptibility to [6-hydroxy-5-((p- sulfophenyl)azo)-2-naphthalenesulfonic acid disodium salt co-treated with azo rubin S co-treated with the compound co-treated with Allura Red AC Dye co-treated with Sodium Benzoate]] which affects behavior (PMID 20551163)
- [SLC6A3 gene SNP affects the susceptibility to [6-hydroxy-5-((p- sulfophenyl)azo)-2-naphthalenesulfonic acid disodium salt co-treated with azo rubin S co-treated with the compound co-treated with Allura Red AC Dye co-treated with Sodium Benzoate]] which affects behavior (PMID 20551163)

Compound: quinoline yellow (MeSH C019303)
